quinate degradation I

Source: MetaCyc pathway diagram

Identifier: QUINATEDEG-PWY

Processes:
1. L-quinate + a quinone => a quinol + 3-dehydroquinate
   catalysed by: QuiA [membrane]; quinate dehydrogenase [membrane]
2. 3-dehydroquinate <=> 3-dehydroshikimate + H2O
   catalysed by: AroC; shikimate dehydrogenase [chloroplast]; AroD (inhibited by succinate, sodium tetrahydridoborate, acetate, diethylpyrocarbonate, chloride, 3-dehydroquinate); AroQ; pentafunctional AROM polypeptide; AroD; QuiB; periplasmic dehydroquinate dehydratase; QsuC
3. 3-dehydroshikimate => protocatechuate + H2O
   catalysed by: dehydroshikimate dehydratase; QsuB; AsbF (needs or is activated by Mn2+) (inhibited by Zn2+); QuiC; NCU06024
